# xylostasin:NADP+ 3''-oxidoreductase
KEGG reaction R11266

[Equation]
3''-Oxoribostamycin + NADPH + H+ <=> Xylostasin + NADP+

[Compounds]
NADPH (C00005, C21H30N7O17P3)
NADP+ (C00006, C21H29N7O17P3)
H+ (C00080, H)
Xylostasin (C17584, C17H34N4O10)
3''-Oxoribostamycin (C21176, C17H32N4O10)

[Substrate-product pairs]
Xylostasin / 3''-Oxoribostamycin (RC00182)

[Pathways]
Neomycin, kanamycin and gentamicin biosynthesis (map00524)
Biosynthesis of secondary metabolites (map01110)

[Enzymes]
(EC 1.1.1.-)

[Orthologs]
NADPH-dependent reductase (btrF, K20570)
